Fcer1g: innate immunity interactions
Curated in InnateDB. Organism: Mus musculus.

Cd300lf physically associates with Fcer1g (physical association). anti tag coimmunoprecipitation, mononuclear cell, bone marrow, PMID 19561101
Fcer1g physically associates with Fcer1a (physical association; Fcer1a DNA). anti bait coimmunoprecipitation, b-lyphoma cell line, PMID 16627486